Tricin biosynthetic pathway from the key pathway‐branching intermediate, p‐coumaroyl‐CoA, with generic enzymes in grasses noted in green (Lam et al., ; Eloy et al., ), and in red are those from Medicago sativa (Ms) and M
Tricin and tricin‐lignins in Medicago versus in monocots. John Ralph. New Phytol. 2020 Oct;228(1):11-14. PMC7540572, Fig. 1

The tricin biosynthetic pathway from the key pathway‐branching intermediate, p‐coumaroyl‐CoA, with generic enzymes in grasses noted in green (Lam et al., ; Eloy et al., ), and in red are those from Medicago sativa (Ms) and M. truncatula (Mt) from the paper published in this issue of New Phytologist by . (pp. 269–284). Note that the pathway via tricetin (light gray) has been ruled out in rice and presumably other grasses (Lam et al., ). As noted by ., the FNS enzyme (in orange) responsible for converting naringenin to apigenin (via 2‐hydroxynaringenin) was earlier determined to be via MtFNSII. Also shown is the general pathway into the hydroxystilbenes, including resveratrol and piceatannol, that have also served as lignin monomers in various endocarp tissue cell walls (del Río et al., , ). It remains unclear whether piceatannol can derive from resveratrol, or if it is formed directly using STS from caffeoyl‐CoA, itself derived from p‐coumaroyl‐CoA via the monolignol pathway C3′H. On the left hand side (bold downward arrow) is the abbreviated pathway from p‐coumaroyl‐CoA to the monolignols (with enzymes simply shown, abbreviated, on the arrow); these pathways and enzymes have often been reviewed, most recently by Vanholme et al. (). The relatively newly understood pathways from the monolignols to their various acylated analogs are shown in the bottom left of the figure; BAHD transferases for p‐coumaroylation and feruloylation of monolignols have been revealed and reviewed (Vanholme et al., ); these acylated monolignols are also ‘monomers’ in lignification and in fact the available acetate and p‐coumarate conjugates in corn have been shown to combinatorially, along with the monolignols, couple with tricin to form variously acylated flavono‐oligolignols and polymeric flavonolignins (Lan et al., ).

Text mining of the figure suggests these Homo sapiens genes: STS, F3, CAD
